dihydrotoxoflavin (cpd35326) in ModelSEED biochemistry

formula C7H9N5O2, charge 0, mass 195.18; SMILES CN1N=CNc2c1[nH]c(=O)n(C)c2=O; InChIKey ATLZZDAJBFURAI-UHFFFAOYSA-N

Synonyms: toxoflavine

MetaCyc CPD-21060

Consumed in:
- dihydrotoxoflavin => Dithiothreitol + Toxoflavine (rxn46213)
- O2 + dihydrotoxoflavin => CO2 + 1-[(6E)-5-hydroxy-1-methyl-1,6-dihydro-1,2,4-triazin-6-ylidene]-3-methylurea (rxn48349, EC 1.13.12.M3)